Pa2g4: innate immunity interactions
Curated in InnateDB. Organism: Mus musculus.

- Complex of 291 interactors (physical association; G3bp1 rna, Mug1 rna, Sepsecs rna, Kif24 rna, Rtn3 rna, Tmem210 rna, Bpifb5 rna, Bcas1 rna, Mamld1 rna, 4933411K16Rik rna, Mfge8 rna, Tead3 rna, Cope rna, P4htm rna, Dnttip1 rna, Rab11fip2 rna, Dnajc10 rna, Src rna, Fbxo28 rna, Fstl4 rna, Mrpl15 rna, Zc3h10 rna, Mob3b rna, Mt4 rna, Bdkrb1 rna, Hmox1 rna, 6030452D12Rik rna, Ubr3 rna, Ikbke rna, Ctnna1 rna, Dcaf7 rna, Kndc1 rna, Camk1g rna, Dcaf5 rna, Hira rna, Ranbp2 rna, Kpnb1 rna, Mink1 rna, BC025446 rna, 1700019G17Rik rna, Ddx17 rna, Taar9 rna, Pgf rna, Mapk8ip2 rna, Rps2 rna, Slc25a4 rna, Chid1 rna, Slc25a1 rna, Pycrl rna, Tmprss3 rna, Gm6460 rna, Draxin rna, Tnxb rna, Fus rna, Rangap1 rna, Stk17b rna, Gtpbp6 rna, Fgfr4 rna, Miox rna, 2310061C15Rik rna, Tnrc6c rna, Nlrc5 rna, Epn1 rna, Dlst rna, Neu1 rna, Asb13 rna, Rere rna, Luc7l2 rna, Srsf1 rna, Ccnc rna, Ebf4 rna, Chd4 rna, Mknk2 rna, Hadh rna, Scarf2 rna, 2310036O22Rik rna, Acsf2 rna, Cxcr4 rna, Ddi2 rna, Mtch2 rna, Zfp692 rna, Ifngr2 rna, March6 rna, Rundc3a rna, Snhg3 rna, Kpna2 rna, Sox15 rna, BC005537 rna, Hdac10 rna, Pcsk7 rna, Npm3 rna, Pfkl rna, Gabarap rna, Serpina10 rna, Ddx51 rna, Sdk2 rna, Csnk1g2 rna, Pi4ka rna, Rnf115 rna, Sumo3 rna, Gnpat rna, Masp2 rna, Tbrg4 rna, Vamp2 rna, Sdf2l1 rna, Alg9 rna, Cth rna, Parvg rna, Tssk5 rna, Sh3rf1 rna, Zranb2 rna, Sec24c rna, Recql5 rna, Psmd6 rna, Parl rna, Rsl24d1 rna, Rnf5 rna, Mdn1 rna, Rab4b rna, Rexo1 rna, Thumpd3 rna, Atp13a2 rna, Pou2af1 rna, Timm23 rna, Chd3 rna, Tmbim6 rna, Ifrd2 rna, Srsf5 rna, Gnas rna, Smg5 rna, Hnrnpab rna, Mal rna, Pex19 rna, Srpr rna, Rnf4 rna, Olfr1163 rna, Traf2 rna, Bap1 rna, Aspa rna, Shisa5 rna, Acaca rna, Ddx50 rna, Olfr684 rna, Rbx1 rna, Coq6 rna, Dtnb rna, Eif4g1 rna, Morc2a rna, Opn5 rna, Anapc2 rna, Lrrc33 rna, Rabggtb rna, Pdia6 rna, Tcf3 rna, Glt8d1 rna, Wdr61 rna, Inhbb rna, Adnp2 rna, Ilf3 rna, Ubp1 rna, Ranbp3 rna, R3hdm1 rna, Mcm7 rna, Xrn2 rna, Hiat1 rna, Mcm4 rna, Pa2g4 rna, P2rx4 rna, Dand5 rna, Slc29a1 rna, Elovl1 rna, Ccna2 rna, Rbm38 rna, Dtymk rna, Appbp2 rna, ORF61 rna, Mef2d rna, Mkrn1 rna, Tkt rna, Ddx49 rna, Dgkz rna, Amy1 rna, Nat10 rna, Ankzf1 rna, Cabin1 rna, Ptp4a2 rna, Lactb2 rna, Pml rna, Imp3 rna, Polr2d rna, Bst2 rna, Emd rna, 2010204K13Rik rna, D4Wsu53e rna, Lrrc71 rna, Rcl1 rna, Arhgap23 rna, Ahcy rna, Bhlhe40 rna, Cyb5r1 rna, Bag3 rna, Ivns1abp rna, Lphn1 rna, Ak2 rna, Spcs3 rna, Tug1 rna, Nedd8 rna, B4galt1 rna, Pitpnm2 rna, 2410001C21Rik rna, Actc1 rna, Rasal1 rna, Rnf123 rna, TDPOZ1 rna, 1300001I01Rik rna, Xrcc6bp1 rna, Rer1 rna, Cyb5b rna, Pcnp rna, Stmn1 rna, Nup62 rna, Gna11 rna, Ncapd2 rna, Dpp7 rna, Vipas39 rna, Arfgap1 rna, Cd72 rna, Mll2 rna, Klhdc2 rna, Mll3 rna, Rmnd1 rna, 2810008D09Rik rna, Wdr77 rna, Slc35c2 rna, Tlk2 rna, Pdcd6 rna, Irf3 rna, Rgl2 rna, Rrnad1 rna, Clk1 rna, BC005624 rna, Zcchc17 rna, Fermt3 rna, Dync1li1 rna, Ing4 rna, Ace rna, Mettl22 rna, Tef rna, Dnaja3 rna, Pafah1b3 rna, Pdcd11 rna, Atp2a1 rna, Sall1 rna, Ctsa rna, Atg4d rna, Rbm6 rna, Slc25a12 rna, Psmb7 rna, Dctn2 rna, Ino80 rna, Chtop rna, Fbxl3 rna, Bmi1 rna, Csnk1d rna, Arl1 rna, Clcn4-2 rna, Tuba3a rna, Oxct1 rna, Trim25 rna, Tbc1d23 rna, Pnp rna, Mbtd1 rna, Trim11 rna, Akt3 rna, Kif1c rna, Prpsap1 rna, Smap2 rna, Larp1 rna, Olfr456 rna, Supt4h1 rna, Spata2 rna, Uhrf1bp1l rna, Sae1 rna). rna immunoprecipitation, B cell, spleen, PMID 23553835